Eukaryotic cell metabolism
Virus Control of Cell Metabolism for Replication and Evasion of Host Immune Responses. María Maximina B. Moreno-Altamirano, et al. Front Cell Infect Microbiol. 2019;9:95. PMC6482253, F1

Eukaryotic cell metabolism. Bioenergetic and biosynthetic pathways interconnect glycolysis, glutaminolysis, PPP (pentose phospahate pathway), TCA (tricarboxylic acid cycle), FAO (fatty acid oxidation), fatty acid synthesis, aminoacid synthesis, metabolic sensors such as the AMPK, mTORC1, and mTORC2 pathways, and are also dependent on calcium homeostasis, mitochondrial membrane potential and mitochondrial dynamics. All together they influence cell function and may be the targets of several viruses.

Automatic matches of the figure's words to Homo sapiens gene names (unchecked): TSC2, TSC1, PDK1, MFN1, MFN2
